Molidustat sodium (JAN/USAN)
KEGG drug D11273
Also called: Musredo (TN)

[Properties]
- Formula: C13H13N8O2. Na
- Exact mass: 336.1059
- Mol weight: 336.28

[Efficacy]
- Anti-anemic, Hypoxia inducible factor-prolyl hydroxylase (HIF-PH) inhibitor

[Targets]
- EGLN (HPH)

[Pathways of the targets]
- HIF-1 signaling pathway (hsa04066)

[Classification]
- Anatomical Therapeutic Chemical (ATC) classification > B BLOOD AND BLOOD FORMING ORGANS > B03 ANTIANEMIC PREPARATIONS > B03X OTHER ANTIANEMIC PREPARATIONS > B03XA Other antianemic preparations > B03XA09 Molidustat
- Therapeutic category of drugs in Japan > 3  Agents affecting metabolism > 39  Other agents affecting metabolism > 399  Miscellaneous > 3999  Others
- Target-based classification of drugs > Enzymes > Oxidoreductases (EC1) > HIF hydroxylase > EGLN (HPH)
- New drug approvals in Japan [br08318.html] > Drugs with new active ingredients
- New drug approvals in the USA, Europe and Japan [br08328.html] > Approval dates by FDA, EMA and PMDA

[Comment]
- Management of anemia associated with chronic kidney disease in cats
- Therapeutic category: 3999
- ATC code: B03XA09
- Chemical structure group: DG03157
- Product (DG03157): D11273<JP>

[Cross-references]
- CAS: 1375799-59-9
- PubChem: 384585251
